Pathway figure: Necroptosis: The Trojan Horse in Cell Autonomous Antiviral Host Defense
Paper: Necroptosis: The Trojan Horse in Cell Autonomous Antiviral Host Defense. Edward S. Mocarski, et al. Virology. ;479-480:160-166. PMC5115625, F1
Automatic matches of the figure's words to Homo sapiens gene names (unchecked): RIPK3, BCL2, CASP8

Caption: Programmed cell death (PCD) pathways include the mitochondrial (or cell-intrinsic) death pathway that eliminates cells during development and homeostatic turnover as well as in host defense [,,,]. Viral (v)Bcl2 homologs and other virus-encoded mitochondrial suppressors block mitochondrial PCD, establishing conditions that selected for a Casp8-like activity to directly trigger effector caspases, bypassing mitochondrial Bcl2 function. Viruses adaptation included Casp8-targeted cell death suppressors, some specific, like herpesvirus vFLIPs, betaherpesvirus vICA, and some nonspecific, like the poxvirus serpin, CrmA. RIP3-dependent necroptosis via RHIM-dependent interaction with RIP1, TRIF or DAI, enables the host to bypass the impact of virus-encoded Casp8 inhibitors. The examples of MCMV vIRA and HSV1/HSV2 R1 RHIM signaling competitors are the first examples of viral suppressors of necroptosis [,,,]. Note that HSV1 ICP6 inhibits necroptosis in human cells but promotes necroptosis in mouse cells [,]. This depiction is adapted from [].
